putative tryptophan/tyrosine transport system substrate-binding protein
KEGG ortholog K01989

Functional classification
KEGG Orthology (KO) > Brite Hierarchies > Protein families: signaling and cellular processes > Transporters
Transporters > ABC transporters, prokaryotic type > Phosphate and amino acid transporters > Putative tryptophan/tyrosine transporter

Genes in model organisms
Pseudomonas aeruginosa PAO1: PA3836

Cross-references
COG: COG2984
TC: 3.A.1.34

References
Vitreschak AG et al. Comparative genomic analysis of T-box regulatory systems in bacteria. RNA 14:717-35 (2008) doi:10.1261/rna.819308
Steglich M et al. Convergent Loss of ABC Transporter Genes From Clostridioides difficile Genomes Is Associated With Impaired Tyrosine Uptake and p-Cresol Production. Front Microbiol 9:901 (2018) doi:10.3389/fmicb.2018.00901
